Glycan: (2,5-Anhydro-Man)1 (GlcA)4 (GlcN)1 (GlcNAc)2 (S)1
KEGG glycan G12096

## Properties
- Mass: 1514.3
- Composition: (2,5-Anhydro-Man)1 (GlcA)4 (GlcN)1 (GlcNAc)2 (S)1

## Cross-references
- CCSD
- :
- 30548
